Compound: (3R)-6-Hydroxy-3-isopropenyl-heptanoate
KEGG compound C11404

[Properties]
* Formula: C10H18O3
* Exact mass: 186.1256
* Mol weight: 186.25

[Reactions]
* (4R,7R)-4-Isopropenyl-7-methyl-2-oxo-oxepanone + H2O <=> (3R)-6-Hydroxy-3-isopropenyl-heptanoate (R06390, EC 3.1.1.83)
* (3R)-6-Hydroxy-3-isopropenyl-heptanoate <=> (3R)-3-Isopropenyl-6-oxoheptanoate (R06394)

[Pathways]
* Limonene and pinene degradation (map00903)
* Microbial metabolism in diverse environments (map01120)
* Degradation of aromatic compounds (map01220)

[Cross-references]
* PubChem: 13578
* ChEBI: 204
* NIKKAJI: J2.774.313G
